MEIS2 (Meis homeobox 2)
Signalling relations curated in SPIKE. Organism: Homo sapiens.

Downstream: MEIS2 activates (+) PAX6 by transcription regulation [Zhang X 2002, PMID 12183364]
Interacts with: HGS (IP) [PMID 16713569]